Pathway figure: Classic control network of ferroptosis
Paper: Nrf2 and Ferroptosis: A New Research Direction for Neurodegenerative Diseases. Xiaohua Song, et al. Front Neurosci. 2020;14:267. PMC7186402, F1
Candidate Homo sapiens genes, from OCR of the figure and alias matching: SLC7A11, SLC3A2, GCLC, GCLM, STEAP3, GSS, VDAC2, NOX3, PCBP1, PCBP2, G6PD, GSC, HSPB1, CISD1, VIT, ACSL4, LPCAT3, HMGCR

Caption: The classic control network of ferroptosis. There are three main characteristics for ferroptosis, including lipid peroxidation, amino acid metabolism disorder, and iron accumulation. The lipid hydroperoxide metabolic pathway is mainly controlled by Acyl-CoA synthetase long-chain family member 4 (ACSL4), lysophosphatidylcholine acyltransferase (LPCAT3), and lipoxygenases (LOXs). ACSL4 catalyzes the attachment of arachidonic acid (AA) or adrenaline (AdA) to produce AA or AdA acyl Co-A derivatives, which is then esterified to phosphatidylethanolamine (PE) (AA-PE and AdA-PE) by lysophosphatidylcholine acyltransferase 3 (LPCAT3). Subsequently, AA-PE and AdA-PE are oxidized by LOXs to produce lipid hydroperoxide, which ultimately leads to ferroptosis. The amino acid metabolism disorder pathway is mainly owing to glutathione (GSH) peroxidase 4 (GPX4) synthesis and function blocking. GPX4 resists iron and oxygen-dependent lipid peroxidation by converting lipid peroxides (L-OOH) to non-toxic lipids and acts as the key enzyme in ferroptosis regulation. GSH is a cofactor and a synthetic substrate for GPX4 and is required for the lipid repair function of GPX4. GPX4 synthesized by GSH requires the pentose–phosphate pathway to supply ATP [through the nicotinamide adenosine dinucleotide hydro-phosphoric acid (NADPH) cycle]. GSH is synthesized by glutamate (Glu), cysteine (Cys), and glycine (Gly) and consists of ATP-dependent glutamate-cysteine ligase (GCL) and GSH synthetase (GSS) through cystine/glutamate reverse transport system xCT [12-channel transmembrane protein transporter vector family 7 member 11 (SLC7A11)/single-channel transmembrane regulatory protein solute carrier family 3 member 2 (SLC3A2)] or sulfur transfer pathway [methionine (Met)–homocysteine (Hcy)–cysteine (Cys) pathway]. When xCT/sulfur transfer pathway is inhibited, the synthesis of GSH and Cys decreasing, which leads to the inhibition of GPX4 synthesis and function to clear LOOH suppression, eventually leading to lipid peroxidation and inducing ferroptosis. The iron accumulation mainly caused by the loss of control of iron transport [membrane iron transporter (FPN), transfer iron protein receptor 1 (TfR1), divalent metal ion transporter 1 (DMT1)] and iron storage [ferritin, degradation via the nuclear receptor coactivator 4 (NCOA4)-mediated ferritinophagy pathway], leading to an increase in the concentration of iron in the labile iron pool (LIP) and an increase in reactive oxygen species (ROS) through Fenton reaction/mitochondrial damage/LOX function.
